1,7,8-trihydroxy-6-methoxy-2-methylanthraquinone (cpd25766) in ModelSEED biochemistry

formula C16H12O6, charge 0, mass 300.0; SMILES COC1=Cc2c(c(O)c3c(O)c(C)ccc3c2O)C(=O)C1=O; InChIKey XLJLGGXQTYHQIQ-UHFFFAOYSA-N

MetaCyc CPD-9628

Formed in:
- 1,7-dihydroxy-6-methoxy-2-methylanthraquinone => 1,7,8-trihydroxy-6-methoxy-2-methylanthraquinone (rxn28433)
- 1,7-dihydroxy-6,8-dimethoxy-2-methylanthraquinone => 1,7,8-trihydroxy-6-methoxy-2-methylanthraquinone (rxn28434)